DU transport in Acinetobacter baumannii AYE
Subsystem of Curated model of A. baumannii AYE (BioModels MODEL2406250007), a genome-scale metabolic model of Acinetobacter baumannii AYE. It holds 1 reaction.

reaction | equation | compartment | EC | gene rule | PMID
DURIt2: Deoxyuridine transport in via proton symport | Deoxyuridine [extracellular space] + H+ [extracellular space] => Deoxyuridine [cytosol] + H+ [cytosol] | several | - | - | -